Pathway figure: T-614 attenuates knee osteoarthritis via regulating Wnt/Beta-catenin signaling pathway
Paper: T-614 attenuates knee osteoarthritis via regulating Wnt/β-catenin signaling pathway. Shan Cong, et al. J Orthop Surg Res. 2021;16:403. PMC8220752, F1

Caption: The flow chart of this study
